MIC19 (SGD:S000001907)
Organism: Saccharomyces cerevisiae S288C
Type: Gene Ontology causal activity model

Annotated activities:
- MIC19 has no recorded molecular function [no data found: GO_REF:0000015]
- MIC19 acts in cristae formation [mutant phenotype: PMID 22009199]
Other statements:
- MIC19 (located in cytoplasm) [high throughput direct assay: PMID 14562095]
- MIC19 (located in mitochondrial crista junction) [direct assay: PMID 22009199]
- MIC19 (located in mitochondrion) [high throughput direct assay: PMID 14576278]
- MIC19 (part of MICOS complex) [direct assay: PMID 22009199]